MNXR154470: 1-5,8,11,14,17-Icosapentaenoyl-sn-glycerol-3-phosphate O-acyltransferase (C18:0) (CoA Substrate)

Reaction: 1-(5Z,8Z,11Z,14Z,17Z)-Eicosapentaenoyl-sn-glycerol-3-phosphate (MNXM1091660) + octadecanoyl-CoA (MNXM1104352) = 1-5,8,11,14,17-eicosapentaenoyl-2-octadecanoyl-sn-glycerol-3-phosphate (MNXM1093575) + CoA (MNXM727276)
Not balanced or not checked.
Compounds:
- 1-(5Z,8Z,11Z,14Z,17Z)-Eicosapentaenoyl-sn-glycerol-3-phosphate (MNXM1091660; biggM:1eicos58111417eg3p)
- octadecanoyl-CoA (MNXM1104352; chebi:57394), C39H66N7O17P3S, charge -4, SMILES CCCCCCCCCCCCCCCCCC(=O)SCCNC(=O)CCNC(=O)[C@H](O)C(C)(C)COP(=O)([O-])OP(=O)([O-])OC[C@H]1O[C@@H](N2C=NC3=C2N=CN=C3N)[C@H](O)[C@@H]1OP(=O)([O-])[O-]
- 1-5,8,11,14,17-eicosapentaenoyl-2-octadecanoyl-sn-glycerol-3-phosphate (MNXM1093575; biggM:pa205n3180)
- CoA (MNXM727276; chebi:57287), C21H32N7O16P3S, charge -4, SMILES CC(C)(COP(=O)([O-])OP(=O)([O-])OC[C@H]1O[C@@H](N2C=NC3=C2N=CN=C3N)[C@H](O)[C@@H]1OP(=O)([O-])[O-])[C@@H](O)C(=O)NCCC(=O)NCCS

The same reaction in each source database:
- BiGG AGPATCOA_EPA_STC_c (1-5,8,11,14,17-Icosapentaenoyl-sn-glycerol-3-phosphate O-acyltransferase (C18:0) (CoA Substrate)): Coenzyme A + 1-5,8,11,14,17-eicosapentaenoyl-2-octadecanoyl-sn-glycerol-3-phosphate = Octadecanoyl-coa + 1-(5Z,8Z,11Z,14Z,17Z)-Eicosapentaenoyl-sn-glycerol-3-phosphate
